1,2,3-tri-(9Z-octadecenoyl)-glycerol(in) = 1,2,3-tri-(9Z-octadecenoyl)-glycerol(out)
Rhea reaction RHEA:43352

Left side:
- 1,2,3-tri-(9Z-octadecenoyl)-glycerol [triolein] (inside): CHEBI:53753; formula C57H104O6, charge 0; SMILES CCCCCCCC/C=C\CCCCCCCC(=O)OCC(COC(=O)CCCCCCC/C=C\CCCCCCCC)OC(=O)CCCCCCC/C=C\CCCCCCCC
Right side:
- 1,2,3-tri-(9Z-octadecenoyl)-glycerol [triolein] (outside): CHEBI:53753; formula C57H104O6, charge 0; SMILES CCCCCCCC/C=C\CCCCCCCC(=O)OCC(COC(=O)CCCCCCC/C=C\CCCCCCCC)OC(=O)CCCCCCC/C=C\CCCCCCCC
Reaction SMILES (left to right): CCCCCCCC/C=C\CCCCCCCC(=O)OCC(COC(=O)CCCCCCC/C=C\CCCCCCCC)OC(=O)CCCCCCC/C=C\CCCCCCCC>>CCCCCCCC/C=C\CCCCCCCC(=O)OCC(COC(=O)CCCCCCC/C=C\CCCCCCCC)OC(=O)CCCCCCC/C=C\CCCCCCCC
Status: approved, transport across a membrane, chemically balanced.

Enzymes curated in Swiss-Prot (6 proteins, 6 organisms):
- Homo sapiens (Human): CETP, Cholesteryl ester transfer protein (P11597; experimental; PMID:24293641, PMID:3281933)
- Macaca fascicularis (Crab-eating macaque) (Cynomolgus monkey): CETP, Cholesteryl ester transfer protein (P47896; experimental; PMID:24293641)
- Oryctolagus cuniculus (Rabbit): CETP, Cholesteryl ester transfer protein (P22687; experimental; PMID:24293641)
- Cricetulus griseus (Chinese hamster) (Cricetulus barabensis griseus): CETP, Cholesteryl ester transfer protein (G3HIK4; by similarity)
- Gallus gallus (Chicken): CETP, Cholesteryl ester transfer protein (Q3V6R6; by similarity)
- Mesocricetus auratus (Golden hamster): CETP, Cholesteryl ester transfer protein (P25914; by similarity)

Literature: PMID:24293641
